Organism: Homo sapiens

Regulation collected from pathway and interaction resources:
Binding partners, no direction known: RASA4 [HPRD, SPIKE; PMID 16169070]; STATH [HINT, HPRD; PMID 10728974, 9109822]

Intercellular roles and location: ecm, intracellular

Target: OVGP1
Identifier: Q12889
Protein name: Oviduct-specific glycoprotein